Histidine ammonia-lyase (gene HAL, UniProt A7YWP4, BMDBP01131)

Organism: Bos taurus
Type: enzyme
EC: 4.3.1.3
General function: Amino acid transport and metabolism

Reactions
L-Histidine <=> Ammonia + Urocanic acid

Associated metabolites
L-Histidine; Urocanic acid

Pathways
Amino-acid degradation; Ammonia Recycling (SMP0087177); Histidine Metabolism (SMP0087219); L-histidine degradation into L-glutamate; N-formimidoyl-L-glutamate from L-histidine: step 1/3